Benzene
Oryctolagus cuniculus, Comparative Toxicogenomics Database, MeSH D001554

Interactions in context:
- CAT protein inhibits the reaction [CYP2B4 protein results in increased metabolism of Benzene] (PMID 6305935)
- CAT protein inhibits the reaction [[CYP2B4 protein results in increased metabolism of Benzene] which results in increased abundance of Phenol] (PMID 6305935)
- catechol inhibits the reaction [CYP2B4 protein results in increased metabolism of Benzene] (PMID 6305935)
- catechol inhibits the reaction [[CYP2B4 protein results in increased metabolism of Benzene] which results in increased abundance of Phenol] (PMID 6305935)
- CYP2B4 protein results in increased metabolism of Benzene (PMID 6305935)
- [CYP2B4 protein results in increased metabolism of Benzene] which results in increased abundance of Phenol (PMID 6305935)
- Dimethyl Sulfoxide inhibits the reaction [CYP2B4 protein results in increased metabolism of Benzene] (PMID 6305935)
- Dimethyl Sulfoxide inhibits the reaction [[CYP2B4 protein results in increased metabolism of Benzene] which results in increased abundance of Phenol] (PMID 6305935)
- Mannitol inhibits the reaction [CYP2B4 protein results in increased metabolism of Benzene] (PMID 6305935)
- Mannitol inhibits the reaction [[CYP2B4 protein results in increased metabolism of Benzene] which results in increased abundance of Phenol] (PMID 6305935)
- CYP2E1 protein results in increased metabolism of Benzene (PMID 3416296)
